L-isoleucine biosynthesis in Staphylococcus aureus (strain USA300)

Class: Amino-acid biosynthesis

Sub-pathway: 2-oxobutanoate from L-threonine
Step 1 of 1: L-threonine dehydratase biosynthetic IlvA, gene ilvA (SAUSA300_2014), UniProt Q2FF63, EC 4.3.1.19
  L-threonine = 2-oxobutanoate + NH4(+) [RHEA:22108]
  Cofactors: pyridoxal 5'-phosphate

Sub-pathway: L-isoleucine from 2-oxobutanoate
Step 2 of 4: Ketol-acid reductoisomerase (NADP(+)), gene ilvC (SAUSA300_2009), UniProt Q2FF68, EC 1.1.1.86
  (2R)-2,3-dihydroxy-3-methylbutanoate + NADP(+) = (2S)-2-acetolactate + NADPH + H(+) [RHEA:22068]
  (2R,3R)-2,3-dihydroxy-3-methylpentanoate + NADP(+) = (S)-2-ethyl-2-hydroxy-3-oxobutanoate + NADPH + H(+) [RHEA:13493]
  Cofactors: Mg(2+)
  Evidence for the pathway: by sequence model
Step 3 of 4: Dihydroxy-acid dehydratase, gene ilvD (SAUSA300_2006), UniProt Q2FF71, EC 4.2.1.9
  (2R)-2,3-dihydroxy-3-methylbutanoate => 3-methyl-2-oxobutanoate + H2O [RHEA:24809]
  (2R,3R)-2,3-dihydroxy-3-methylpentanoate => (S)-3-methyl-2-oxopentanoate + H2O [RHEA:27694]
  Cofactors: [2Fe-2S] cluster, Mg(2+)
  Function: Functions in the biosynthesis of branched-chain amino acids. Catalyzes the dehydration of (2R,3R)-2,3-dihydroxy-3-methylpentanoate (2,3-dihydroxy-3-methylvalerate) into 2-oxo-3-methylpentanoate (2-oxo-3-methylvalerate) and of (2R)-2,3-dihydroxy-3-methylbutanoate (2,3-dihydroxyisovalerate) into 2-oxo-3-methylbutanoate (2-oxoisovalerate), the penultimate precursor to L-isoleucine and L-valine, respectively.
  Evidence for the pathway: by sequence model
